2-acylglycerol O-acyltransferase
Rhea reaction RHEA:16741

Enzyme classification: EC 2.3.1.22, 2-acylglycerol O-acyltransferase
Equation: a 2-acylglycerol + an acyl-CoA = a 1,2-diacylglycerol + CoA
Left side:
- a 2-acylglycerol [2-monoglyceride]: CHEBI:17389; formula C4H7O4R, charge 0; SMILES [1*]C(=O)OC(CO)CO
- an acyl-CoA [acyl-CoA(4−)]: CHEBI:58342; formula C22H31N7O17P3SR, charge -4; SMILES [1*]C(=O)SCCNC(=O)CCNC(=O)[C@H](O)C(C)(C)COP(=O)([O-])OP(=O)([O-])OC[C@H]1O[C@@H](n2cnc3c(N)ncnc32)[C@H](O)[C@@H]1OP(=O)([O-])[O-]
Right side:
- a 1,2-diacylglycerol [1,2-diglyceride]: CHEBI:49172; formula C5H6O5R2, charge 0; SMILES [1*]C(=O)OCC(CO)OC([2*])=O
- CoA [coenzyme A(4−)]: CHEBI:57287; formula C21H32N7O16P3S, charge -4; SMILES CC(C)(COP(=O)([O-])OP(=O)([O-])OC[C@H]1O[C@@H](n2cnc3c(N)ncnc32)[C@H](O)[C@@H]1OP(=O)([O-])[O-])[C@@H](O)C(=O)NCCC(=O)NCCS
Reaction SMILES (left to right): [1*]C(=O)OC(CO)CO.[1*]C(=O)SCCNC(=O)CCNC(=O)[C@H](O)C(C)(C)COP(=O)([O-])OP(=O)([O-])OC[C@H]1O[C@@H](N2C=NC3=C2N=CN=C3N)[C@H](O)[C@@H]1OP(=O)([O-])[O-]>>[1*]C(=O)OCC(CO)OC([2*])=O.CC(C)(COP(=O)([O-])OP(=O)([O-])OC[C@H]1O[C@@H](N2C=NC3=C2N=CN=C3N)[C@H](O)[C@@H]1OP(=O)([O-])[O-])[C@@H](O)C(=O)NCCC(=O)NCCS
Status: approved, chemically balanced.
Gene Ontology function: GO:0003846 2-acylglycerol O-acyltransferase activity
Comment: This reaction's product has no stereochemistry defined, meaning the acyl could be added at sn-1 or sn-3.
General form of 12 reaction(s):
- a 2-acylglycerol + an acyl-CoA = a 1,2-diacyl-sn-glycerol + CoA (RHEA:32947)
- a 2-acylglycerol + an acyl-CoA = a 2,3-diacyl-sn-glycerol + CoA (RHEA:38467)
- 2-(9Z-octadecenoyl)-glycerol + (9Z)-octadecenoyl-CoA = 1,2-di-(9Z-octadecenoyl)-glycerol + CoA (RHEA:39951)
- 2-(9Z-octadecenoyl)-glycerol + butanoyl-CoA = 1-butanoyl-2-(9Z-octadecenoyl)-glycerol + CoA (RHEA:77271)
- 2-(9Z-octadecenoyl)-glycerol + dodecanoyl-CoA = 1-dodecanoyl-2-(9Z-octadecenoyl)-glycerol + CoA (RHEA:77275)
- 2-(9Z-octadecenoyl)-glycerol + tetradecanoyl-CoA = 1-tetradecanoyl-2-(9Z-octadecenoyl)-glycerol + CoA (RHEA:77279)
- 2-(9Z-octadecenoyl)-glycerol + hexadecanoyl-CoA = 1-hexadecanoyl-2-(9Z-octadecenoyl)-glycerol + CoA (RHEA:77283)
- 2-(9Z-octadecenoyl)-glycerol + octadecanoyl-CoA = 1-octadecanoyl-2-(9Z-octadecenoyl)-glycerol + CoA (RHEA:77287)
- 2-(9Z-octadecenoyl)-glycerol + (9Z,12Z)-octadecadienoyl-CoA = 1-(9Z,12Z-octadecadienoyl)-2-(9Z-octadecenoyl)-glycerol + CoA (RHEA:77291)
- 2-(9Z-octadecenoyl)-glycerol + octanoyl-CoA = 1-octanoyl-2-(9Z-octadecenoyl)-glycerol + CoA (RHEA:77539)
- eicosanoyl-CoA + 2-(9Z-octadecenoyl)-glycerol = 1-eicosanoyl-2-(9Z-octadecenoyl)-glycerol + CoA (RHEA:77543)
- 2-(9Z-octadecenoyl)-glycerol + (5Z,8Z,11Z,14Z)-eicosatetraenoyl-CoA = 1-(5Z,8Z,11Z,14Z-eicosatetraenoyl)-2-(9Z-octadecenoyl)-glycerol + CoA (RHEA:77547)

Enzymes curated in Swiss-Prot (18 proteins, 7 organisms):
- Homo sapiens (Human): MOGAT2, 2-acylglycerol O-acyltransferase 2 (Q3SYC2; physiological direction left-to-right; experimental; PMID:12621063, PMID:16106050, PMID:27184406); MOGAT3, 2-acylglycerol O-acyltransferase 3 (Q86VF5; physiological direction left-to-right; experimental; PMID:12618427, PMID:27184406); LPGAT1, Acyl-CoA:lysophosphatidylglycerol acyltransferase 1 (Q92604; physiological direction left-to-right; by similarity); TMEM68, DGAT1/2-independent enzyme synthesizing storage lipids (Q96MH6; physiological direction left-to-right; by similarity); MOGAT1, 2-acylglycerol O-acyltransferase 1 (Q96PD6; physiological direction left-to-right; by similarity)
- Mus musculus (Mouse): Mogat2, 2-acylglycerol O-acyltransferase 2 (Q80W94; physiological direction left-to-right; experimental; PMID:12621063, PMID:12730219); Lpgat1, Acyl-CoA:lysophosphatidylglycerol acyltransferase 1 (Q91YX5; physiological direction left-to-right; experimental; PMID:20018982); Mogat1, 2-acylglycerol O-acyltransferase 1 (Q91ZV4; physiological direction left-to-right; experimental; PMID:12077311, PMID:12621063, PMID:16106050); Tmem68, DGAT1/2-independent enzyme synthesizing storage lipids (Q9D850; physiological direction left-to-right; experimental; PMID:36768334)
- Saccharomyces cerevisiae (strain ATCC 204508 / S288c) (Baker's yeast): DGA1, Diacylglycerol O-acyltransferase 1 (Q08650; experimental; PMID:20554061)
- Bos taurus (Bovine): TMEM68, DGAT1/2-independent enzyme synthesizing storage lipids (Q0VCR6; physiological direction left-to-right; by similarity); MOGAT1, 2-acylglycerol O-acyltransferase 1 (Q70VZ7; physiological direction left-to-right; by similarity)
- Gallus gallus (Chicken): TMEM68, DGAT1/2-independent enzyme synthesizing storage lipids (Q5ZJD8; physiological direction left-to-right; by similarity)
- Xenopus laevis (African clawed frog): mogat2-a, 2-acylglycerol O-acyltransferase 2-A (Q2KHS5; physiological direction left-to-right; by similarity); mogat1, 2-acylglycerol O-acyltransferase 1 (Q3KPP4; physiological direction left-to-right; by similarity); mogat2-b, 2-acylglycerol O-acyltransferase 2-B (Q5M7F4; physiological direction left-to-right; by similarity)
- Xenopus tropicalis (Western clawed frog) (Silurana tropicalis): mogat1, 2-acylglycerol O-acyltransferase 1 (Q28C88; physiological direction left-to-right; by similarity); mogat2, 2-acylglycerol O-acyltransferase 2 (Q5M8H5; physiological direction left-to-right; by similarity)

Literature: PMID:12621063
